Regulator: resveratrol
Type: chemical
Organism: Homo sapiens
Identifier: CHEBI:27881

Targets:
1. resveratrol (chemical) up-regulates the activity of SIRT1 by chemical activation. PMID 12939617
2. resveratrol (chemical) down-regulates the activity of AHR by chemical inhibition. PMID 9865727